MNXR122067: reaction in the MetaNetX namespace

Reaction: a reduced two electron carrier + cannabichromenate = cannabinerolate + Acceptor
Not balanced or not checked.
Compounds:
- a reduced two electron carrier (MNXM36; metacycM:Donor-H2), H4*, charge 0, SMILES [H][*]([H])([H])[H]
- cannabichromenate (MNXM8365; chebi:167554), C22H29O4, charge -1, SMILES CCCCCC1=CC2=C(C=CC(C)(CCC=C(C)C)O2)C(O)=C1C(=O)[O-]
- cannabinerolate (MNXM8367; chebi:66961), C22H31O4, charge -1, SMILES CCCCCC1=CC(O)=C(C/C=C(/C)CCC=C(C)C)C(O)=C1C(=O)[O-]
- Acceptor (MNXM8975; keggC:C00028)
EC numbers: 1.21.99

The same reaction in each source database:
- MetaCyc RXN-7868: cannabinerolate + an oxidized electron carrier => cannabichromenate + a reduced two electron carrier
- ModelSEED rxn44963: Acceptor + CBNRA = 5-hydroxy-2-methyl-2-(4-methylpent-3-enyl)-7-pentyl-chromene-6-carboxylic acid + Donor-H2
